Organism: Homo sapiens

Steps (the source gives no order; links and order are inferred where one step's product is used by another):

Step 1.
Inputs: Syndecan Family
Outputs: Syndecan-3 (SDC3) + Syndecan-2 (SDC2) + Syndecan-4 (SDC4) + Syndecan-1 (SDC1)
Where:
  Syndecan Family = any of Syndecan-2 (SDC2), Syndecan-1 (SDC1), Syndecan-4 (SDC4), Syndecan-3 (SDC3)
Followed by: step 2, step 3, step 4, step 5

Step 2.
Inputs: Syndecan-4 (SDC4)

Step 3.
Inputs: Syndecan-1 (SDC1)

Step 4.
Inputs: Syndecan-3 (SDC3)

Step 5.
Inputs: Syndecan-2 (SDC2)

Genes (4): SDC1, SDC2, SDC3, SDC4

Pathway: Proteoglycan syndecan-mediated signaling events
NCI-Nature Pathway Interaction Database syndecan_pathway